Possible Homo sapiens genes, matched automatically to the figure's text: C3, CP

Caption: A. In vivo C3 is commonly activated to C3b via the C3 convertases following which it can covalently attach to a target. The resulting C3b may either participate in an amplification loop or be inactivated via regulatory proteins. B. In vitro C3 activation may occur during exposure to plasticware, improper storage, freeze-thaw cycles or activity of clotting or other proteolytic enzymes. In vitro activation leads to more C3b generation and then this may be amplified. See Introduction for further explanation. AP, alternative pathway; CP, classical pathway; LP, lectin pathway; red line, covalent bond.
Paper: A Quantitative Lateral Flow Assay to Detect Complement Activation in Blood. Elizabeth C. Schramm, et al. Anal Biochem. ;477:78-85. PMC4404182, F1
Pathway figure: A Quantitative Lateral Flow Assay to Detect Complement Activation in Blood
